Curated chemical-gene interactions, Comparative Toxicogenomics Database
Organism: Oncorhynchus mykiss

Effects on cell and tissue processes:
- [6,7-dihydro-1,1,2,3,3-pentamethyl-4-(5H)indanone co-treated with the compound] results in increased cell death, in Gonads, Cell Line (PMID 22718253)
- [bisphenol A co-treated with Ethinyl Estradiol co-treated with 6,7-dihydro-1,1,2,3,3-pentamethyl-4-(5H)indanone co-treated with the compound] results in increased cell death, in Gonads, Cell Line (PMID 22718253)
- the compound results in increased cell death, in Gonads, Cell Line (PMID 22718253)
- [6,7-dihydro-1,1,2,3,3-pentamethyl-4-(5H)indanone co-treated with the compound] results in decreased cell growth, in Gonads, Cell Line (PMID 22718253)
- [bisphenol A co-treated with Ethinyl Estradiol co-treated with 6,7-dihydro-1,1,2,3,3-pentamethyl-4-(5H)indanone co-treated with the compound] results in decreased cell growth, in Gonads, Cell Line (PMID 22718253)
- the compound results in decreased cell growth, in Gonads, Cell Line (PMID 22718253)

Compound: galaxolide (MeSH C033119)
